N(4)-{N-acetyl-beta-D-glucosaminyl-(1,2)-alpha-D-mannosyl-(1,3)-[N-acetyl-beta-D-glucosaminyl-(1,2)-alpha-D-mannosyl-(1,6)]-beta-D-mannosyl-(1,4)-N-acetyl-beta-D-glucosaminyl-(1,4)-[alpha-L-fucosyl-(1,3)]-N-acetyl-beta-D-glucosaminyl}asparagine (cpd27628) in ModelSEED biochemistry

formula C60H99N6O41R2, charge 1, mass 1576.0; SMILES *[NH2+]C(CC(=O)N[C@@H]1O[C@H](CO)[C@@H](O[C@@H]2O[C@H](CO)[C@@H](O[C@@H]3O[C@H](CO[C@H]4O[C@H](CO)[C@@H](O)[C@H](O)[C@@H]4O[C@H]4O[C@H](CO)[C@@H](O)[C@H](O)[C@H]4NC(C)=O)[C@@H](O)[C@H](O[C@H]4O[C@H](CO)[C@@H](O)[C@H](O)[C@@H]4O[C@@H]4O[C@H](CO)[C@@H](O)[C@H](O)[C@H]4NC(C)=O)[C@@H]3O)[C@H](O)[C@H]2NC(C)=O)[C@H](O[C@@H]2O[C@@H](C)[C@@H](O)[C@@H](O)[C@@H]2O)[C@H]1NC(C)=O)C(*)=O

Synonyms: N4-N-ACETYL-BETA-D-GLUCOSAMINYL-F; a beta-D-GlcNAc-(1->2)-alpha-D-Man-(1->3)-[beta-D-GlcNAc-(1->2)-alpha-D-Man-(1->6)]-[beta-D-Xyl-(1->2)]-beta-D-Man-(1->4)-beta-D-GlcNAc-(1->4)-[alpha-L-Fuc-(1->3)]-beta-D-GlcNAc}-N-Asn-[protein]

MetaCyc N4-N-ACETYL-BETA-D-GLUCOSAMINYL-F

Formed in:
- GDP-beta-L-fucose + GnGn-GP <=> GDP + 2 H+ + N(4)-{N-acetyl-beta-D-glucosaminyl-(1,2)-alpha-D-mannosyl-(1,3)-[N-acetyl-beta-D-glucosaminyl-(1,2)-alpha-D-mannosyl-(1,6)]-beta-D-mannosyl-(1,4)-N-acetyl-beta-D-glucosaminyl-(1,4)-[alpha-L-fucosyl-(1,3)]-N-acetyl-beta-D-glucosaminyl}asparagine (rxn17566, EC 2.4.1.214)
- GUANOSINE_DIPHOSPHATE_FUCOSE + GnGn-GP <=> GDP + 2 H+ + N(4)-{N-acetyl-beta-D-glucosaminyl-(1,2)-alpha-D-mannosyl-(1,3)-[N-acetyl-beta-D-glucosaminyl-(1,2)-alpha-D-mannosyl-(1,6)]-beta-D-mannosyl-(1,4)-N-acetyl-beta-D-glucosaminyl-(1,4)-[alpha-L-fucosyl-(1,3)]-N-acetyl-beta-D-glucosaminyl}asparagine (rxn27514, EC 2.4.1.214, 2.4.1.214-)
- GDP-beta-L-fucose + 2-2-N-linked-Glycan <=> GDP + H+ + N(4)-{N-acetyl-beta-D-glucosaminyl-(1,2)-alpha-D-mannosyl-(1,3)-[N-acetyl-beta-D-glucosaminyl-(1,2)-alpha-D-mannosyl-(1,6)]-beta-D-mannosyl-(1,4)-N-acetyl-beta-D-glucosaminyl-(1,4)-[alpha-L-fucosyl-(1,3)]-N-acetyl-beta-D-glucosaminyl}asparagine (rxn46642)